NT5C (Homo sapiens): relations recorded in KEGG
Pathway Commons derived these pairs by rule from the database's reactions. Any PMIDs belong to those reactions, and may not test the pair.

NT5C catalyses a step that follows the step catalysed by AACS; AARS2; CARNS1; CARS2; DARS1; FARSA; GARS1; HARS2; IARS1; IARS2; KARS1; LARS2; MARS1; NARS1; NUDT14; PARS2; RARS1; RARS2; SARS1; SARS2; TARS2; VARS1; WARS2; YARS2.
NT5C catalyses a step that precedes the step catalysed by CARNS1.